Uncharacterized fimbrial-like protein YraK (yraK, b3145, UniProt P43319)

Organism: Escherichia coli K-12 MG1655
General function: cell adhesion involved in single-species biofilm formation
Specific function: Part of the yraHIJK fimbrial operon. Could contribute to adhesion to various surfaces in specific environmental niches. Increases adhesion to eukaryotic T24 bladder epithelial cells in the absence of fim operon.

Gene Ontology
Function: cell adhesion involved in single-species biofilm formation; pilus